mitotic sister chromatid cohesion
GO-CAM causal activity model. Organism: Schizosaccharomyces pombe.
Gene products: eso1, mis4, pcn1, pds5, psc3, psm1, psm3, rad21, sor1, ssl3, wpl1

Activities:
1. chromatin-protein adaptor activity, enabled by pds5 [PMID 28343969]
   input: rad21
   occurs in: chromatin [PMID 31278118]
   part of: mitotic sister chromatid cohesion [PMID 26687354]
   indirectly negatively regulates (-) step 8 (wpl1 cohesin unloader activity) [PMID 28343969]
   is constitutively upstream of step 9 (mitotic cohesin complex ATP-dependent topological DNA co-entrapment activity) [PMID 28343969]; step 7 (eso1 protein-lysine-acetyltransferase activity) [PMID 28343969]

2. chromatin-protein adaptor activity, enabled by pds5 [PMID 28343969, PMID 38830897]
   input: rad21
   occurs in: chromatin [PMID 31278118]
   part of: mitotic sister chromatid cohesion [PMID 11598020, PMID 11861765, PMID 26687354]
   is constitutively upstream of step 9 (mitotic cohesin complex ATP-dependent topological DNA co-entrapment activity) [PMID 28343969, PMID 38830897]; step 8 (wpl1 cohesin unloader activity) [PMID 28343969, PMID 38830897]

3. chromatin-protein adaptor activity, enabled by ssl3
   occurs in: chromatin [PMID 26687354]
   part of: mitotic sister chromatid cohesion [PMID 16682348, PMID 18079700, PMID 24291789, PMID 26583750, PMID 26687354, PMID 29358048]
   is constitutively upstream of step 4 (mis4 cohesin loader activity)

4. cohesin loader activity, enabled by mis4 [PMID 24291789, PMID 26687354, PMID 29358048, PMID 33176147]
   happens during: mitotic G1 phase [PMID 16682348]
   input: psm1; psm3
   occurs in: chromatin [PMID 26687354]
   part of: mitotic sister chromatid cohesion [PMID 24291789, PMID 26583750, PMID 26687354, PMID 29358048, PMID 29735656, PMID 33176147]
   is constitutively upstream of step 9 (mitotic cohesin complex ATP-dependent topological DNA co-entrapment activity) [PMID 24291789, PMID 26687354, PMID 29358048, PMID 33176147]

5. activity of sor1 [GO_REF:0000015]
   occurs in: nucleus [PMID 16823372, PMID 38830897]
   part of: mitotic sister chromatid cohesion [PMID 38830897]
   directly negatively regulates (-) step 8 (wpl1 cohesin unloader activity) [GO_REF:0000015]

6. chromatin-protein adaptor activity, enabled by pcn1 [PMID  33075068]
   part of: mitotic sister chromatid cohesion [PMID  33075068]
   is constitutively upstream of step 7 (eso1 protein-lysine-acetyltransferase activity) [PMID  33075068]

7. protein-lysine-acetyltransferase activity, enabled by eso1 [PMID 21300781, PMID 21979813]
   happens during: mitotic S phase [PMID 21300781]
   input: psm3
   occurs in: chromatin [GO_REF:0000111]
   part of: mitotic sister chromatid cohesion [PMID 10779336, PMID 21300781]
   directly positively regulates (+) step 9 (mitotic cohesin complex ATP-dependent topological DNA co-entrapment activity) [PMID 21300781, PMID 21979813]
   indirectly negatively regulates (-) step 8 (wpl1 cohesin unloader activity) [PMID 21300781, PMID 21979813]

8. cohesin unloader activity, enabled by wpl1 [PMID 18079700, PMID 21300781, PMID 26687354, PMID 31072933]
   input: psm3; rad21
   occurs in: chromosome [GO_REF:0000044]
   part of: mitotic sister chromatid cohesion [PMID 18079700, PMID 21300781, PMID 26687354, PMID 31072933]
   directly negatively regulates (-) step 9 (mitotic cohesin complex ATP-dependent topological DNA co-entrapment activity) [PMID 18079700, PMID 21300781, PMID 26687354, PMID 31072933]

9. ATP-dependent topological DNA co-entrapment activity, enabled by mitotic cohesin complex (made of psc3, psm1, psm3, rad21) [PMID 26687354]
   occurs in: chromatin [PMID 26687354]
   part of: mitotic sister chromatid cohesion [PMID 26687354]